Decreased, Gonadotropins
Key event 1986, AOP-Wiki

Level of organisation: Tissue
Organ: circulatory system
Component: process Decreased circulating gonadotropin level (HP:0030339), object circulatory system (UBERON:0001009), action decreased
Upstream events: Increased Kisspeptin levels in anteroventral periventricular nucleus (AVPV); Activation, estrogen receptor alpha; Decreased, GnRH pulsatility/release
Downstream events: Decreased, Androgen and Progestin; prolonged, estrus cycle
Taxa (evidence): mammals (high)
Life stages: Adult, reproductively mature (moderate), Juvenile (moderate)
Sex: Unspecific (high)

Part of:
- Estrogen Receptor Alpha Agonism leads to Impaired Reproduction (AOP 445, as key event)
- Activation, estrogen receptor alpha leads to prolonged estrus cycle via decreased kisspeptin release (AOP 609, as key event)

How it works:
Gonadotropins are hormones in mammals that cue development of reproductive organs to maturity (Casarini and Simoni 2021; Howard 2021) and the different phases of the estrus cycle (Uenoyama et al. 2021). Gonadotropins are composed of two subunits: a 90-100 amino acid alpha subunit that is identical for all gonadotropins for a species, and a 105-150 amino acid beta subunit that are unique to each gonadotropin but exhibit large similarities in order to interact with alpha subunits (Cahoreau et al 2015). Key gonadotropins include Follicle-stimulating hormone (FSH) and Luteinizing hormone (LH), which are released from the anterior pituitary gland (Howard 2021).

How it is measured or detected:
Gonadotropin levels are generally measured from blood or urine samples by immunoassay or Western blotting, with immunoassay the preferred technique. Studies that utilized immunoassay include (Feng et al. 2015; Cao et al. 2018; Wang et al. 2018). Commercially ELISA kits are available for Luteinizing hormone (e.g. Abcam AB303746 (human); Aviva OKCA00156 (mouse); ThermoFisher EHLH (human)) and Follicle-stimulating hormone (e.g. ThermoFisher EH202RB (human); ALPCO 11-FSHHU-E01 (human); ENZO ENZ-KIT108 (human)). Mention of trade names or commercial products does not constitute endorsement or recommendation for use.
Real time PCR can be used to measure gonadotropin transcript abundance, which is an indirect – and only semi-quantitative indicator of gonadotropin hormone levels. Since gonadotropins share a common alpha subunit, focus is generally on the beta subunit (studies that utilized this approach include Burger et al. 2004; Schirman-Hildesheim et al. 2008; Oride et al. 2023).

Taxonomic applicability:
Life Stage: Adult, reproductively mature and juveniles.
Sex: Applies to both males and females.
Taxonomic: Primarily studied in laboratory rodents and humans. Plausible for most mammals due to conserved hormone pathways regulating hypothalamus-pituitary-gonadal axis processes. Gonadotropins widespread among vertebrates, including fish, amphibians, reptiles, birds, and mammals (Hollander-Cohen et al. 2021).

References:
Burger LL, Haisenleder DJ, Aylor KW, Dalkin AC, Prendergast KA, Marshall JC. 2004. Regulation of Luteinizing Hormone-β and Follicle-Stimulating Hormone (FSH)-β Gene Transcription by Androgens: Testosterone Directly Stimulates FSH-β Transcription Independent from Its Role on Follistatin Gene Expression. Endocrinology 145(1): 71–78.
Cahoreau C, Klett D, Combarnous Y. 2015. Structure-function relationships of glycoprotein hormones and their subunits' ancestors. Frontiers in Endocrinology 6: 26.
Cao XY, Hua X, Xiong JW, Zhu WT, Zhang J, Chen L. 2018. Impact of Triclosan on Female Reproduction through Reducing Thyroid Hormones to Suppress Hypothalamic Kisspeptin Neurons in Mice. Frontiers in Molecular Neuroscience 11(6).
Casarini, L. and Simoni M. 2021. Recent advances in understanding gonadotropin signaling. Faculty Reviews 10: 41.
Feng X, Wang X, Cao X, Xia Y, Zhou R, Chen L. 2015. Chronic Exposure of Female Mice to an Environmental Level of Perfluorooctane Sulfonate Suppresses Estrogen Synthesis Through Reduced Histone H3K14 Acetylation of the StAR Promoter Leading to Deficits in Follicular Development and Ovulation. Toxicological Sciences 148(2): 368-379.
Hollander-Cohen L, Golan M, Levavi-Sivan B. 2021. Differential Regulation of Gonadotropins as Revealed by Transcriptomes of Distinct LH and FSH Cells of Fish Pituitary. International Journal of Molecular Sciences 22(12): 6478.
Howard, S.R. 2021. Interpretation of reproductive hormones before, during and after the pubertal transition—identifying health and disordered puberty. Clinical Endocrinolology 95: 702-715.
Oride A, Kanasaki H, Tumurbaatar, T, Tumurgan Z, Okada H, Cairang Z, Satoru K. 2023. Impact of Ovariectomy on the Anterior Pituitary Gland in Female Rats. International Journal of Endocrinology 2023: 3143347.
Schirman-Hildesheim TD, Gershon E, Litichever N, Galiani D, Ben-Aroya N, Dekel N, Koch Y. 2008. Local production of the gonadotropic hormones in the rat ovary. Molecular and Cellular Endocrinology 282(1-2): 32-38.
Uenoyama, Y., Inoue, N., Nakamura, S., and Tsukamura, H. 2021. Kisspeptin Neurons and Estrogen–Estrogen Receptor α Signaling: Unraveling the Mystery of Steroid Feedback System Regulating Mammalian Reproduction. International Journal of Molecular Sciences 22(17): 9229.
Wang X, Bai Y, Tang C, Cao X, Chang F, Chen L. 2018. Impact of Perfluorooctane Sulfonate on Reproductive Ability of Female Mice through Suppression of Estrogen Receptor α-Activated Kisspeptin Neurons. Toxicological Sciences 165(2): 475-486.
NOTE: Italics indicate edits from John Frisch October 2025. A full list of updates can be found in the Change Log on the View History page.